MNXR178308: RXN-9126.c

Reaction: robustaquinone A (MNXM81038) = robustaquinone E (MNXM81042)
Not balanced or not checked.
Compounds:
- robustaquinone A (MNXM81038; chebi:192449), C17H13O7, charge -1, SMILES COC1=CC2=C(C(=O)C3=C(C2=O)C(O)=CC(C)=C3[O-])C(OC)=C1O
- robustaquinone E (MNXM81042; metacycM:CPD-9619), C16H11O7, charge -1, SMILES COC1=CC2=C(C(=O)C3=C(C2=O)C(O)=CC=C3O)C(OC)=C1[O-]

The same reaction in each source database:
- ModelSEED rxn28444 (RXN-9126.c): 1,4,7-trihydroxy-6,8-dimethoxy-2methylanthraquinone = 2,5,8-trihydroxy-1,3-dimethoxyanthraquinone
